Caption: Schematic representation of factors promoting NRF2-deficiency in patients with chronic kidney disease and mechanisms by which this may result in protein-energy wasting (PEW) and muscle wasting, by promoting oxidative stress/inflammation and activating the ubiquitin–proteasome system (UPS) pathway
Paper: Transcription factor NRF2 as potential therapeutic target for preventing muscle wasting in aging chronic kidney disease patients. Erika F. Gómez-García, et al. J Nephrol. 2022;35(9):2215-2225. PMC9700608, F1
Pathway figure: Transcription factor NRF2 as potential therapeutic target for preventing muscle wasting in aging chronic kidney disease patients
